Pathway figure: Exogenous avian leukosis virus-induced activation of the ERK/AP1 pathway is required for virus replication and correlates with virus-induced tumorigenesis
Paper: Exogenous avian leukosis virus-induced activation of the ERK/AP1 pathway is required for virus replication and correlates with virus-induced tumorigenesis. Manman Dai, et al. Sci Rep. 2016;6:19226. PMC4709637, F1
Text mining of the figure suggests these Homo sapiens genes: DAO, BDNF, MPI, GRB2, RAF1, SRF, FLNA, ERI1, SEA, JUN, TRAF2, FAS, DAXX, MAX, CD14, TAB2, TRAF6, ECSIT, NLK

Caption: Red means up-regulated proteins. The mapped pathway of the increased proteins in ALV-J-infected DF-1 cells was obtained from the KEGG PATHWAY Database (http://www.genome.jp/kegg-bin/show_pathway?map04010).
